# competence protein ComGC
KEGG ortholog K02245
Symbol: comGC

Functional classification
  KEGG Orthology (KO) > Brite Hierarchies > Protein families: signaling and cellular processes > Secretion system
  Secretion system > Type II secretion system > Competence-related DNA transformation transporter (DNA-T) core components

Genes in model organisms
  Bacillus subtilis subsp. subtilis 168: comGC

Cross-references
  COG: COG4537

References
  Albano M et al. Nucleotide sequence and genetic organization of the Bacillus subtilis comG operon. J Bacteriol 171:5386-404 (1989) PMID:2507524
  Chung YS and Dubnau D. All seven comG open reading frames are required for DNA binding during transformation of competent Bacillus subtilis. J Bacteriol 180:41-5 (1998) PMID:9422590
